Pathway figure: Relationship between alginate biosynthesis and the cellular metabolism in P
Paper: Identification of genes affecting alginate biosynthesis in Pseudomonas fluorescens by screening a transposon insertion library. Helga Ertesvåg, et al. BMC Genomics. 2017;18:11. PMC5210274, Fig. 1
Candidate Homo sapiens genes, from OCR of the figure and alias matching: ADCY6, ADCY8, ADCY4, ADCY10, ADCY2, ADCY3, ADCY5, ADCY9, TYRP1, AMN, ADCY7, TUBB4A, ALG8, PPRC1, ADCY1, MPL

Caption: The relationship between alginate biosynthesis and the cellular metabolism in P. fluorescens. a The proteins and metabolites needed for alginate biosynthesis. b A simplified model of the cell’s metabolism highlighting the processes identified in the present study as being important for full alginate biosynthesis levels. The genes discussed in the paper are highlighted in yellow. The Entner-Doudoroff pathway and the oxidative part of the pentose phosphate pathway are indicated by red arrows, and the non-oxidative part of the pentose phosphate pathway with purple arrows. Green arrows indicate other pathways competing with accumulation of the three metabolites Fru6P, GTP and c-di-GMP, while blue arrows indicate pathways that would increase the synthesis of one of these three metabolites. Each arrow may represent several enzymatic steps. Abbreviations: OM: Outer membrane, IM: Inner membrane, M: mannuronic acid residue, G: guluronic acid residue, Ac: Acetyl, TCA: Tricarboxylic acid cycle, PP: the non-oxidative part of the pentose phosphate pathway, GN6P: Glucosamine 6-phosphate, PG: Peptidoglycan, G6P: Glucose 6-phosphate, 6PG: 6-phosphogluconate, Pyr: Pyruvate, ILV: Isoleucine Leucine Valine, B5: Pantothenate, Trp: Tryptophan, PRPP: Phosphoribosyl pyrophosphate, R5P: Ribose 5-phosphate, E4P: Erythrose 4-phosphate
